Reaction: Hexanoyl-CoA + D-Sphingosine <-> Coenzyme A + N-Hexanoyl-D-erythro-sphingosine (SABIO-RK)
MetaNetX Reaction: MNXR129976

Bos taurus: sphingosine N-acyltransferase (EC 2.3.1.24). Source: Partial purification and characterization of sphingosine N-acyltransferase (ceramide synthase) from bovine liver mitochondrion-rich fraction (PMID 9655376).
  D-Sphingosine + Hexanoyl-CoA => Coenzyme A + N-Hexanoyl-D-erythro-sphingosine; tissue liver; rate law Michaelis-Menten; pH 7.4, 37 °C; Vmax/Km(Hexanoyl-CoA) 6e-05 l g^-1 s^-1, concentration(Hexanoyl-CoA) 1e-05 to 0.0008 M, Vmax 3.133e-08 mol s^-1 g^-1, Km(Hexanoyl-CoA) 0.000522 M, concentration(D-Sphingosine) 0.0005 M